IL-22R (IL-22R1-IL10R2)
Signalling relations curated in SPIKE. Organism: Homo sapiens.
Leukemia (2008) 22, 1595-1603

- Complex with members: IL22RA1, IL10RB
- Upstream: IL22 activates (+) IL-22R by physical interaction, acting on IL10RB [Bard 2008, PMID 18509351]